Pathway figure: ER’s coregulatory proteins and genomic binding sites differ between endometrial cancer and breast cancer cells
Paper: Estrogen Signaling in Endometrial Cancer: a Key Oncogenic Pathway with Several Open Questions. Adriana C. Rodriguez, et al. Horm Cancer. 2019 Jun;10(2-3):51-63. PMC6542701, F2
Automatic matches of the figure's words to Homo sapiens gene names (unchecked): FOXA1, GATA3, ETV4, TF, GREB1

Caption: ER’s coregulatory proteins and genomic binding sites differ between endometrial cancer and breast cancer cells. ER binds to mostly different locations in endometrial and breast cancer cells and the majority of these differentially bound loci exhibit differential chromatin accessibility. FOXA1 and GATA3 play a key role in enabling ER genomic binding in breast cancer, but the corresponding transcription factors (TF) in endometrial cancer remain unknown with FOXA1 playing a minor role. While some ER cofactors (e.g., SRC-3) are shared between breast and endometrial cancer, it is unclear if endometrial cancer-specific ER cofactors exist
